# USH1G
Organism: Homo sapiens
Identifier: Q495M9
Protein name: pre-mRNA splicing regulator USH1G

Regulation collected from pathway and interaction resources:
- USH1C (Harmonin) acts on USH1G [DIP, DOMINO, ELM, HINT, HPRD, IntAct, LMPID, PDZBase, SPIKE; PMID 20142502, 12588794, 25502805, 29997244, 33961781, 27173435, 31515488, 32814053, 16713569, 17936325]
- Binding partners, no direction known: FAM161B [HuRI, IntAct; PMID 32296183]; MYO7A [SPIKE; PMID 15590703]

Intercellular roles and location: intracellular, plasma membrane